apobec2b (ZFIN:ZDB-GENE-090618-1)
Organism: Danio rerio
Type: Gene Ontology causal activity model

Annotated activities:
- apobec2b acts causally upstream of or within cell dedifferentiation [PMID 22262907]
- apobec2b acts causally upstream of or within skeletal muscle organ development [PMID 20440001]
- apobec2b acts causally upstream of or within sensory epithelium regeneration [PMID 22262907]
- apobec2b acts causally upstream of or within regeneration [PMID 25190811]
- apobec2b has protein binding; input toporsb [PMID 25190811]
- apobec2b has protein binding; input pou6f2 [PMID 25190811]
- apobec2b has protein binding; input ube2ib [PMID 25190811]